MNXR167858: reaction in the MetaNetX namespace

Reaction: 1-hexadecanoylglycerone 3-phosphate (MNXM1061) + heptadecan-1-ol (MNXM147118) = hexadecanoate (MNXM108) + 1-O-heptadecylglycerone 3-phosphate (MNXM146833) + H(+) (MNXM1)
Mass and charge balanced.
Compounds:
- 1-hexadecanoylglycerone 3-phosphate (MNXM1061; chebi:58303), C19H35O7P, charge -2, SMILES CCCCCCCCCCCCCCCC(=O)OCC(=O)COP(=O)([O-])[O-]
- heptadecan-1-ol (MNXM147118; chebi:77470), C17H36O, charge 0, SMILES CCCCCCCCCCCCCCCCCO
- hexadecanoate (MNXM108; chebi:7896), C16H31O2, charge -1, SMILES CCCCCCCCCCCCCCCC(=O)[O-]
- 1-O-heptadecylglycerone 3-phosphate (MNXM146833; chebi:77471), C20H39O6P, charge -2, SMILES CCCCCCCCCCCCCCCCCOCC(=O)COP(=O)([O-])[O-]
- H(+) (MNXM1; mnx:PROTON), H, charge 1, SMILES [H+]

The same reaction in each source database:
- Rhea 40695: heptadecan-1-ol + 1-hexadecanoylglycerone 3-phosphate = 1-O-heptadecylglycerone 3-phosphate + hexadecanoate + H(+)
